A drug

[Properties]
Formula: C12H16N2. HCl
Exact mass: 224.1080
Mol weight: 224.73

[Efficacy]
Appetite suppressant

[Class]
Gastrointestinal agent
DG01705  Anoretic
DG01704  Phenethylamine anorexic

The drug described above: Fenproporex hydrochloride
KEGG drug D07948
Also called: Feprorex (TN)

[Classification]
Drug groups > Gastrointestinal agent > DG01705  Anoretic > DG01704  Phenethylamine anorexic > DG01536  Fenproporex

[Comment]
Chemical structure group: DG01536

[Cross-references]
CAS: 18305-29-8
PubChem: 96024643
LigandBox: D07948
NIKKAJI: J365.044H
